Compound: 1,6-beta-D-Glucan
KEGG compound C02493

[Properties]
* Formula: C12H22O11(C6H10O5)n

[Cross-references]
* PubChem: 5505
* ChEBI: 27380
